Peptidoglycan biosynthesis in Escherichia coli (strain SMS-3-5 / SECEC)

Class: Cell wall biogenesis

Member: Phospho-N-acetylmuramoyl-pentapeptide-transferase, gene mraY (EcSMS35_0092), UniProt B1LG24, EC 2.7.8.13
  UDP-N-acetyl-alpha-D-muramoyl-L-alanyl-gamma-D-glutamyl-meso-2,6-diaminopimeloyl-D-alanyl-D-alanine + di-trans,octa-cis-undecaprenyl phosphate = di-trans,octa-cis-undecaprenyl diphospho-N-acetyl-alpha-D-muramoyl-L-alanyl-D-glutamyl-meso-2,6-diaminopimeloyl-D-alanyl-D-alanine + UMP [RHEA:28386]
  Cofactors: Mg(2+)
  Location: Cell inner membrane; Multi-pass membrane protein
  Function: Catalyzes the initial step of the lipid cycle reactions in the biosynthesis of the cell wall peptidoglycan: transfers peptidoglycan precursor phospho-MurNAc-pentapeptide from UDP-MurNAc-pentapeptide onto the lipid carrier undecaprenyl phosphate, yielding undecaprenyl-pyrophosphoryl-MurNAc-pentapeptide, known as lipid I.
  Evidence for the pathway: by sequence model
Member: Biosynthetic peptidoglycan transglycosylase, gene mtgA (EcSMS35_3503), UniProt B1LGH4, EC 2.4.99.28
  [GlcNAc-(1->4)-Mur2Ac(oyl-L-Ala-gamma-D-Glu-L-Lys-D-Ala-D-Ala)](n)-di-trans,octa-cis-undecaprenyl diphosphate + beta-D-GlcNAc-(1->4)-Mur2Ac(oyl-L-Ala-gamma-D-Glu-L-Lys-D-Ala-D-Ala)-di-trans,octa-cis-undecaprenyl diphosphate = [GlcNAc-(1->4)-Mur2Ac(oyl-L-Ala-gamma-D-Glu-L-Lys-D-Ala-D-Ala)](n+1)-di-trans,octa-cis-undecaprenyl diphosphate + di-trans,octa-cis-undecaprenyl diphosphate + H(+) [RHEA:23708]
  Location: Cell inner membrane; Single-pass membrane protein
  Evidence for the pathway: by sequence model
Member: UDP-N-acetylglucosamine 1-carboxyvinyltransferase, gene murA (EcSMS35_3485), UniProt B1LGF5, EC 2.5.1.7
  phosphoenolpyruvate + UDP-N-acetyl-alpha-D-glucosamine = UDP-N-acetyl-3-O-(1-carboxyvinyl)-alpha-D-glucosamine + phosphate [RHEA:18681]
  Location: Cytoplasm
  Function: Cell wall formation. Adds enolpyruvyl to UDP-N-acetylglucosamine.
  Evidence for the pathway: by sequence model
Member: UDP-N-acetylmuramate--L-alanine ligase, gene murC (EcSMS35_0096), UniProt B1LG28, EC 6.3.2.8
  UDP-N-acetyl-alpha-D-muramate + L-alanine + ATP = UDP-N-acetyl-alpha-D-muramoyl-L-alanine + ADP + phosphate + H(+) [RHEA:23372]
  Location: Cytoplasm
  Evidence for the pathway: by sequence model
Member: UDP-N-acetylglucosamine--N-acetylmuramyl-(pentapeptide) pyrophosphoryl-undecaprenol N-acetylglucosamine transferase, gene murG (EcSMS35_0095), UniProt B1LG27, EC 2.4.1.227
  di-trans,octa-cis-undecaprenyl diphospho-N-acetyl-alpha-D-muramoyl-L-alanyl-D-glutamyl-meso-2,6-diaminopimeloyl-D-alanyl-D-alanine + UDP-N-acetyl-alpha-D-glucosamine = di-trans,octa-cis-undecaprenyl diphospho-[N-acetyl-alpha-D-glucosaminyl-(1->4)]-N-acetyl-alpha-D-muramoyl-L-alanyl-D-glutamyl-meso-2,6-diaminopimeloyl-D-alanyl-D-alanine + UDP + H(+) [RHEA:31227]
  Location: Cell inner membrane; Peripheral membrane protein; Cytoplasmic side
  Function: Cell wall formation. Catalyzes the transfer of a GlcNAc subunit on undecaprenyl-pyrophosphoryl-MurNAc-pentapeptide (lipid intermediate I) to form undecaprenyl-pyrophosphoryl-MurNAc-(pentapeptide)GlcNAc (lipid intermediate II).
  Evidence for the pathway: by sequence model
